Lipoprotein biosynthesis (signal peptide cleavage) in Chlamydia trachomatis serovar L2b (strain UCH-1/proctitis)

Class: Protein modification

Member: Lipoprotein signal peptidase, gene lspA (CTLon_0661), UniProt B0BC43, EC 3.4.23.36
  Release of signal peptides from bacterial membrane prolipoproteins. Hydrolyzes -Xaa-Yaa-Zaa-|-(S,diacylglyceryl)Cys-, in which Xaa is hydrophobic (preferably Leu), and Yaa (Ala or Ser) and Zaa (Gly or Ala) have small, neutral side chains.
  Location: Cell inner membrane; Multi-pass membrane protein
  Evidence for the pathway: by sequence model
